illr4 (ZFIN:ZDB-GENE-050311-5)
Organism: Danio rerio
Type: Gene Ontology causal activity model

Other statements:
- illr4 (located in membrane) [PMID 25139857]